Reaction: 2-Chloro-AMP + 4 H(+) + 2 phosphate = 2-Chloro-ATP + 2 H2O
Mass and charge balanced.

The same reaction in each source database:
- SABIO-RK: 2 H2O + 2-Chloro-ATP = 2 Phosphate + 2-Chloro-AMP

Names: apyrase
EC numbers: 3.6.1.5 (apyrase)
Source identifiers: SABIO-RK 15593
MetaNetX MNXR195014
